ZC416.6, Protein ZC416.6 (Caenorhabditis elegans)

Lipid-related gene in the LIPID MAPS Proteome Database (LMP007826). Gene ID 177123. UniProt O44183.

Synonyms: CELE_ZC416.6
GO function: metallopeptidase activity (IEA); zinc ion binding (IEA)
GO process: leukotriene biosynthetic process (IEA); negative regulation of fatty acid transport (IMP); regulation of lipid storage (IMP); regulation of peptide transport (IMP)
Domains: Armadillo-type fold; Peptidase M1, alanine aminopeptidase/leukotriene A4 hydrolase; Peptidase M1, leukotriene A4 hydrolase, aminopeptidase C-terminal; Peptidase M1, membrane alanine aminopeptidase, N-terminal